# Dibenzothiophene-5-oxide + Reduced FMN + Oxygen <=> Dibenzothiophene-5,5-dioxide + FMN + H2O
KEGG reaction R11162

Equation
Dibenzothiophene-5-oxide + Reduced FMN + Oxygen <=> Dibenzothiophene-5,5-dioxide + FMN + H2O

Compounds
H2O (C00001, H2O)
Oxygen (C00007, O2)
FMN (C00061, C17H21N4O9P)
Reduced FMN (C01847, C17H23N4O9P)
Dibenzothiophene-5-oxide (C21149, C12H8OS)
Dibenzothiophene-5,5-dioxide (C21150, C12H8O2S)

Substrate-product pairs
FMN / Reduced FMN (RC00126)
Dibenzothiophene-5-oxide / Dibenzothiophene-5,5-dioxide (RC03379)

Enzymes
dibenzothiophene monooxygenase (EC 1.14.14.21)

Comment
the second step of two-step reaction (see R11163, R11161+R11162)

Cross-references
RHEA: 49083
